Relations of Homo sapiens SIGLEC15 in Comparative Toxicogenomics Database, through Pathway Commons

SIGLEC15 is affected by 17beta-estradiol [PMID 17404688, 20660070]; BKM120 [PMID 36139627]; benzo[a]pyrene [PMID 27901495, 30157460]; pentanal [PMID 26079696]; progesterone [PMID 17404688, 20660070]; sotorasib [PMID 36139627]; trametinib [PMID 36139627].